MNXR123057: maleylacetate reductase

Reaction: NAD(P) + 2,5-dichloro-3-oxoadipate = NAD(P)H + (2E)-2,5-Dichloro-4-oxo-2-hexenedioic acid
Not balanced or not checked.
Compounds:
- NAD(P) (MNXM137; metacycM:NAD-P-OR-NOP), C21H25N7O14P2*, charge -1, SMILES [*]O[C@@H]1[C@H](O)[C@@H](COP(=O)([O-])OP(=O)([O-])OC[C@H]2O[C@@H]([N+]3=CC=CC(C(N)=O)=C3)[C@H](O)[C@@H]2O)O[C@H]1N1C=NC2=C(N)N=CN=C21
- 2,5-dichloro-3-oxoadipate (MNXM818364; metacycM:CPD-19732), C6H4Cl2O5, charge -2, SMILES O=C([O-])C(Cl)CC(=O)C(Cl)C(=O)[O-]
- NAD(P)H (MNXM162231; metacycM:NADH-P-OR-NOP), C21H26N7O14P2*, charge -2, SMILES [*]O[C@@H]1[C@H](O)[C@@H](COP(=O)([O-])OP(=O)([O-])OC[C@H]2O[C@@H](N3C=CCC(C(N)=O)=C3)[C@H](O)[C@@H]2O)O[C@H]1N1C=NC2=C1N=CN=C2N
- (2E)-2,5-Dichloro-4-oxo-2-hexenedioic acid (MNXM734546; chebi:177587), C6H4Cl2O5, charge 0, SMILES O=C(O)/C(Cl)=C\C(=O)C(Cl)C(=O)O
EC numbers: 1.3.1.32 (maleylacetate reductase)

The same reaction in each source database:
- MetaCyc RXN-9891: 2,5-dichloro-3-oxoadipate + NAD(P)+ <= 2,5-dichloromaleylacetate + NAD(P)H + H+
- ModelSEED rxn42359: NAD-P-OR-NOP + 2,5-dichloro-3-oxoadipate = H+ + 2,5-Dichloro-4-oxohex-2-enedioate + NADH-P-OR-NOP
